Pathway: L-histidine biosynthesis
Organism: Chloroflexus aggregans (strain MD-66 / DSM 9485)

Class: Amino-acid biosynthesis

Sub-pathway: L-histidine from 5-phospho-alpha-D-ribose 1-diphosphate
Step 4 of 9: 1-(5-phosphoribosyl)-5-[(5-phosphoribosylamino)methylideneamino] imidazole-4-carboxamide isomerase, gene hisA (Cagg_3587), UniProt B8G9S2, EC 5.3.1.16
  1-(5-phospho-beta-D-ribosyl)-5-[(5-phospho-beta-D-ribosylamino)methylideneamino]imidazole-4-carboxamide = 5-[(5-phospho-1-deoxy-D-ribulos-1-ylimino)methylamino]-1-(5-phospho-beta-D-ribosyl)imidazole-4-carboxamide [RHEA:15469]
  Location: Cytoplasm
  Evidence for the pathway: by sequence model
Step 5 of 9: Imidazole glycerol phosphate synthase subunit HisF, gene hisF (Cagg_1886), UniProt B8GBF3, EC 4.3.2.10
  5-[(5-phospho-1-deoxy-D-ribulos-1-ylimino)methylamino]-1-(5-phospho-beta-D-ribosyl)imidazole-4-carboxamide + L-glutamine = D-erythro-1-(imidazol-4-yl)glycerol 3-phosphate + 5-amino-1-(5-phospho-beta-D-ribosyl)imidazole-4-carboxamide + L-glutamate + H(+) [RHEA:24793]
  Location: Cytoplasm
  Function: IGPS catalyzes the conversion of PRFAR and glutamine to IGP, AICAR and glutamate. The HisF subunit catalyzes the cyclization activity that produces IGP and AICAR from PRFAR using the ammonia provided by the HisH subunit.
  Evidence for the pathway: by sequence model
Step 5 of 9: Imidazole glycerol phosphate synthase subunit HisH, gene hisH (Cagg_3588), UniProt B8G9S3, EC 4.3.2.10, 3.5.1.2
  5-[(5-phospho-1-deoxy-D-ribulos-1-ylimino)methylamino]-1-(5-phospho-beta-D-ribosyl)imidazole-4-carboxamide + L-glutamine = D-erythro-1-(imidazol-4-yl)glycerol 3-phosphate + 5-amino-1-(5-phospho-beta-D-ribosyl)imidazole-4-carboxamide + L-glutamate + H(+) [RHEA:24793]
  L-glutamine + H2O = L-glutamate + NH4(+) [RHEA:15889]
  Location: Cytoplasm
  Function: IGPS catalyzes the conversion of PRFAR and glutamine to IGP, AICAR and glutamate. The HisH subunit catalyzes the hydrolysis of glutamine to glutamate and ammonia as part of the synthesis of IGP and AICAR. The resulting ammonia molecule is channeled to the active site of HisF.
  Evidence for the pathway: by sequence model
Step 6 of 9: Imidazoleglycerol-phosphate dehydratase, gene hisB (Cagg_2584), UniProt B8G451, EC 4.2.1.19
  D-erythro-1-(imidazol-4-yl)glycerol 3-phosphate = 3-(imidazol-4-yl)-2-oxopropyl phosphate + H2O [RHEA:11040]
  Location: Cytoplasm
  Evidence for the pathway: by sequence model
